Negative regulation of heterotrimeric GPCR signaling pathway (through G alpha s) ( GPCR signaling (G alpha s, PKA and ERK) )

Organism: Homo sapiens
Source: INOH (Pathway Commons 12) MI0019606

PMID: 14734786

Steps:

(1) Binding
adenylate cyclase [integral component of plasma membrane] + G alpha i_GTP [plasma membrane] => adenylate cyclase:G alpha i_GTP [plasma membrane]
Where:
  adenylate cyclase: any of ADCY5, ADCY7, ADCY1, ADCY9, ADCY6, ADCY10, ADCY8, ADCY4, ADCY2, ADCY3
  G alpha i_GTP = complex of G alpha i, GTP
  G alpha i: any of GNAI1, GNAI2
  adenylate cyclase:G alpha i_GTP = complex of adenylate cyclase, G alpha i_GTP
PMID: 14734786

Members (12): ADCY1, ADCY10, ADCY2, ADCY3, ADCY4, ADCY5, ADCY6, ADCY7, ADCY8, ADCY9, GNAI1, GNAI2